sog-6 (WB:WBGene00004939)
Organism: Caenorhabditis elegans
Type: Gene Ontology causal activity model

Annotated activities:
- WBGene00004939 acts causally upstream of or within embryo development ending in birth or egg hatching [PMID 8307319]
- WBGene00004939 acts causally upstream of or within germ cell development [PMID 8307319]